ADP-L-glycero-beta-D-manno-heptose biosynthesis in Granulibacter bethesdensis (strain ATCC BAA-1260 / CGDNIH1)

Class: Nucleotide-sugar biosynthesis

Sub-pathway: ADP-L-glycero-beta-D-manno-heptose from D-glycero-beta-D-manno-heptose 7-phosphate
Step 1 of 4: Bifunctional protein HldE, gene hldE (GbCGDNIH1_0513), UniProt Q0BUU1, EC 2.7.1.167, 2.7.7.70
  D-glycero-beta-D-manno-heptose 7-phosphate + ATP = D-glycero-beta-D-manno-heptose 1,7-bisphosphate + ADP + H(+) [RHEA:27473]
  D-glycero-beta-D-manno-heptose 1-phosphate + ATP + H(+) = ADP-D-glycero-beta-D-manno-heptose + diphosphate [RHEA:27465]
  Evidence for the pathway: by sequence model
Step 3 of 4: Bifunctional protein HldE, gene hldE (GbCGDNIH1_0513), UniProt Q0BUU1, EC 2.7.1.167, 2.7.7.70
  D-glycero-beta-D-manno-heptose 7-phosphate + ATP = D-glycero-beta-D-manno-heptose 1,7-bisphosphate + ADP + H(+) [RHEA:27473]
  D-glycero-beta-D-manno-heptose 1-phosphate + ATP + H(+) = ADP-D-glycero-beta-D-manno-heptose + diphosphate [RHEA:27465]
  Evidence for the pathway: by sequence model
